# vimentin
KEGG ortholog K07606
Symbol: VIM

## Pathways
Cadherin signaling (map04519)
Cytoskeleton in muscle cells (map04820)
Epstein-Barr virus infection (map05169)
MicroRNAs in cancer (map05206)

## Diseases
Cataract (H01202)

## Functional classification
KEGG Orthology (KO) > Brite Hierarchies > Protein families: genetic information processing > Messenger RNA biogenesis
KEGG Orthology (KO) > Brite Hierarchies > Protein families: signaling and cellular processes > Cytoskeleton proteins
KEGG Orthology (KO) > Brite Hierarchies > Protein families: signaling and cellular processes > Exosome
Messenger RNA biogenesis > Eukaryotic type > mRNA surveillance and transport factors > Factors involved in mRNA localization > Factors that have mRNA localization signals
Cytoskeleton proteins > Eukaryotic cytoskeleton proteins > Intermediate filaments > Intermediate filaments > Type III
Exosome > Exosomal proteins > Exosomal proteins of haemopoietic cells  (B-cell, T-cell, DC-cell, reticulocyte, and mast cell)
Exosome > Exosomal proteins > Exosomal proteins of other cancer cells

## Genes in model organisms
Homo sapiens (human): VIM
Mus musculus (house mouse): Vim
Rattus norvegicus (rat): Vim
Danio rerio (zebrafish): vim, viml

## Cross-references
GO: 0045098

## References
Ferrari S et al. Coding sequence and growth regulation of the human vimentin gene. Mol Cell Biol 6:3614-20 (1986) PMID:3467175
Challa AA and Stefanovic B. A novel role of vimentin filaments: binding and stabilization of collagen mRNAs. Mol Cell Biol 31:3773-89 (2011) PMID:21746880
